klf4 (ZFIN:ZDB-GENE-111014-1)
GO-CAM causal activity model. Organism: Danio rerio.

Annotated activities:
- klf4 acts causally upstream of or within negative regulation of cell population proliferation [mutant phenotype: PMID 21687630]
- klf4 acts causally upstream of or within stem cell proliferation [mutant phenotype: PMID 30933982]